Optic chiasma development enabled by snf8 Drer
GO-CAM causal activity model. Organism: Danio rerio.

Activities:
1. activity of snf8 [mutant phenotype: PMID 38423010]
   is causally upstream of or within forebrain development [mutant phenotype: PMID 38423010]

2. activity of snf8 [mutant phenotype: PMID 38423010]
   is causally upstream of or within optic chiasma development [mutant phenotype: PMID 38423010]

Gene products: snf8